Organism: Homo sapiens
Source: UniProt tissue, tissue

Members (6):
- ACTRT1, ANO1, CFTR, CLDN10, PGLYRP3, PGLYRP4

Category: Eccrine sweat glands